Organism: Escherichia coli
Category: Metabolite Pathway / Metabolic

Summary:
The citric acid cycle (also named tricarboxylic acid (TCA) cycle or the Krebs cycle), is a collection of 9 enzyme-catalyzed chemical reactions that occur in all living cells undergoing aerobic respiration. The citric acid cycle itself was officially identified in 1937 by Hans Adolf Krebs, who received the Nobel Prize for this discovery in 1953. In eukaryotes, the citric acid cycle occurs in the mitochondria. In prokaryotes, the TCA cycle occurs in the cytoplasm. The TCA cycle starts with acetyl-CoA, which is the “fuel†for the entire cycle. This important molecule comes from the breakdown of glycogen (a stored form of glucose), fats, and many amino acids. At beginning, acetyl-CoA first transfers its 2-carbon acetyl group to the 4-carbon acceptor compound called oxaloacetate to form the 6-carbon compound (citrate) for which the cycle is named. The resulting citrate will have numbers of chemical transformations, whereby it loses one carboxyl group (leading to the 5-carbon compound called alpha-ketoglutarate) and then a second carboxyl group (leading to the 4-carbon compound called succinate). Succinate molecule is further oxidized to fumarate, then malate and finally oxaloacetate. The regeneration of the 4-carbon oxaloacetate, allows the TCA cycle to continue. Oxidation step generates energy that is transferring energy-rich electrons for NAD+ to form NADH in TCA cycle. Each acetyl group will generate 3 NADH in TCA cycle.

Proteins:
Aconitate hydratase 1 (acnA, P25516); lipoamide dehydrogenase (lpd, P0A9P0); succinate dehydrogenase, FeS subunit (sdhB, P07014); Fumarate hydratase class I, anaerobic (fumB, P14407); succinate:quinone oxidoreductase, FAD binding protein (sdhA, P0AC41); succinate dehydrogenase fumarate reductase, membrane anchor subunit (sdhD, P0AC44); succinate dehydrogenase (sdhC, P69054); Dihydrolipoyllysine-residue succinyltransferase component of 2-oxoglutarate dehydrogenase complex (sucB, P0AFG6); 2-oxoglutarate dehydrogenase E1 component (sucA, P0AFG3); Succinyl-CoA ligase [ADP-forming] subunit alpha (sucD, P0AGE9); Succinyl-CoA ligase [ADP-forming] subunit beta (sucC, P0A836); Fumarate hydratase class I, aerobic (fumA, P0AC33); Isocitrate dehydrogenase [NADP] (icd, P08200); Fumarate hydratase class II (fumC, P05042); Malate:quinone oxidoreductase (mqo, P33940); Citrate synthase monomer (gltA, P0ABH7); Malate dehydrogenase (mdh, P61889); Aconitate hydratase 2 (acnB, P36683)

Metabolites:
Acetyl-CoA; Adenosine diphosphate; Adenosine triphosphate; Carbon dioxide; Citric acid; Coenzyme A; D-threo-Isocitric acid; Fumaric acid; Hydrogen Ion; Hydroquinone; L-Malic acid; NAD; NADH; NADP; NADPH; Oxalacetic acid; Oxoglutaric acid; Phosphate; Quinone; Succinic acid; Succinyl-CoA; Ubiquinol-2; Ubiquinone-2; Water; cis-Aconitic acid

Reactions:
1. Water + Oxalacetic acid + Acetyl-CoA => Coenzyme A + Citric acid + Hydrogen Ion; catalyst: citrate synthase (gltA)
2. Citric acid => Water + cis-Aconitic acid; catalyst: Citrate hydro-lyase (acnB), Citrate hydro-lyase (cis-aconitate-forming) (acnA); EC 4.2.1.3
3. cis-Aconitic acid + Water => D-threo-Isocitric acid; catalyst: Citrate hydro-lyase (cis-aconitate-forming) (acnA), Citrate hydro-lyase (acnB)
4. NADP + D-threo-Isocitric acid => Oxoglutaric acid + Carbon dioxide + NADPH; catalyst: citrate dehydrogenase (icd); EC 1.1.1.42
5. Coenzyme A + Oxoglutaric acid + NAD => NADH + Succinyl-CoA + Carbon dioxide; catalyst: 2-oxoglutarate dehydrogenase (lpd, sucB, sucA); EC 1.2.4.2
6. Adenosine diphosphate + Succinyl-CoA + Phosphate => Coenzyme A + Succinic acid + Adenosine triphosphate; catalyst: succinyl-CoA synthetase (sucD, sucC); EC 6.2.1.5
7. Succinic acid + Ubiquinone-2 => Ubiquinol-2 + Fumaric acid; catalyst: succinate:quinone oxidoreductase (sdhA, sdhB, sdhD, sdhC)
8. Water + Fumaric acid => L-Malic acid; catalyst: fumarase hydratase (fumC, fumB, fumA); EC 4.2.1.2
9. L-Malic acid + NAD => NADH + Hydrogen Ion + Oxalacetic acid; catalyst: malate dehydrogenase (mdh); EC 1.1.1.37
10. Quinone + L-Malic acid => Oxalacetic acid + Hydroquinone; catalyst: Malate:quinone oxidoreductase (mqo)

Linked pathways:
ornithine metabolism (SMP00813); glycolysis and pyruvate dehydrogenase (SMP00807); Aspartate metabolism (SMP00809)

References:
PMID 13152052, PMID 3889909, PMID 3332995, PMID 9421904, PMID 1541275, PMID 9097039, PMID 8202364, PMID 9278503, PMID 16738553, PMID 9352899, PMID 3112144, PMID 8905232, PMID 6376123, PMID 6376124, PMID 6352260, PMID 3002435, PMID 9097040

Pathway: TCA Cycle (Ubiquinol-2) (SMP0001018, PW001002)